An enzyme

[Reaction]
- L-tyrosine + O2 + H2O = (4-hydroxyphenyl)acetaldehyde + CO2 + NH3 + H2O2

[Reactions in KEGG]
- L-Tyrosine + Oxygen + H2O <=> 4-Hydroxyphenylacetaldehyde + CO2 + Ammonia + Hydrogen peroxide (R11917)

[Substrates]
- L-tyrosine; O2; H2O

[Products]
- 4-hydroxyphenylacetaldehyde; CO2; NH3; H2O2

[Pathways]
- Tyrosine metabolism (map00350)
- Isoquinoline alkaloid biosynthesis (map00950)
- Metabolic pathways (map01100)
- Biosynthesis of secondary metabolites (map01110)

This enzyme is 4-hydroxyphenylacetaldehyde synthase.
EC 4.1.1.108
Class: Lyases > Carbon-carbon lyases > Carboxy-lyases
Systematic name: L-tyrosine carboxy-lyase (oxidative-deaminating)
Also called: TYRDC-2 (gene name)

[Comment]
- A pyridoxal 5'-phosphate protein. The enzyme, isolated from the the plant Petroselinum crispum (parsley), catalyses the production of 4-hydroxyphenylacetaldehyde directly from L-tyrosine. Tyramine is not formed as an intermediate. The enzyme has a low activity with L-dopa (cf. EC 4.1.1.107, 3,4-dihydroxyphenylacetaldehyde synthase).

[Orthologs]
- 4-hydroxyphenylacetaldehyde synthase (TYRDC-2, K22327)

[History]
- EC 4.1.1.108 created 2017

[References]
- Torrens-Spence MP et al. Biochemical evaluation of a parsley tyrosine decarboxylase results in a novel 4-hydroxyphenylacetaldehyde synthase enzyme. Biochem Biophys Res Commun 418:211-6 (2012) PMID:22266321
- Torrens-Spence MP et al. Biochemical evaluation of the decarboxylation and decarboxylation-deamination activities of plant aromatic amino acid decarboxylases. J Biol Chem 288:2376-87 (2013) PMID:23204519
